Organism: Escherichia coli (strain K12)

Sub-pathway: phenylpyruvate from prephenate
Step 1 of 1: Bifunctional chorismate mutase/prephenate dehydratase, gene pheA (b2599), UniProt P0A9J8, EC 5.4.99.5, 4.2.1.51
  chorismate = prephenate [RHEA:13897] PMID:4261395
  prephenate + H(+) = 3-phenylpyruvate + CO2 + H2O [RHEA:21648] PMID:4261395
  Regulation: Both activities are inhibited by L-phenylalanine.
  Location: Cytoplasm
  Function: Catalyzes the Claisen rearrangement of chorismate to prephenate and the decarboxylation/dehydration of prephenate to phenylpyruvate.
  Evidence for the pathway: curator inference

Sub-pathway: L-phenylalanine from phenylpyruvate (ArAT route)
Step 1 of 1: Aromatic-amino-acid aminotransferase, gene tyrB (b4054), UniProt P04693, EC 2.6.1.57, 2.6.1.107
  an aromatic L-alpha-amino acid + 2-oxoglutarate = an aromatic oxo-acid + L-glutamate [RHEA:17533] PMID:19731276
  (3S)-3-methyl-L-phenylalanine + 2-oxoglutarate = (3S)-2-oxo-3-phenylbutanoate + L-glutamate [RHEA:39911] PMID:19731276
  Cofactors: pyridoxal 5'-phosphate
  Location: Cytoplasm

Pathway: L-phenylalanine biosynthesis (amino-acid biosynthesis) in Escherichia coli (strain K12).
